Reaction: 7 Malonyl-CoA + 2-Methylbutanoyl-CoA + 5 2-Methylmalonyl-CoA <-> 13 Coenzyme A + 12 CO2 + 6,8a-Seco-6,8a-deoxy-5-oxoavermectin ''1a'' aglycone (SABIO-RK)